Text mining of the figure suggests these Homo sapiens genes: ENO3, ENO4, MAL, ENO1, THADA, ENO2

Caption: Comparison of 13C-based flux values to those calculated from FBA with or without grouping reaction constraints in wild-type E. coli and pykF knockout mutant strains on glucose minimal medium under aerobic conditions and flux distribution changes for pykF knockout in E. coli central metabolism. The color gradient and squares indicate the values of Vavg. The red lines indicate that the fluxes show the increment determined by flux bias (Vavg), compared with control fluxes, which were from E. coli wild type aerobically grown in glucose minimal medium. The blue lines indicate the opposite. Thickness of the lines denotes flux capacities (lsol) after environmental perturbation, compared with control fluxes; three types of thickness were used to indicate the changes in flux capacity. The thickest line indicates the increased flux capacity, the thinnest line the decreased flux capacity, and the medium thickness refers to no changes in flux capacity. Each graph represents the 13C-based fluxes and solution spaces of each flux predicted with or without grouping reaction constraints for wild type and pykF mutant. The y axis in each graph indicates the relative flux (%) that is normalized to the carbon source uptake rate. The 13C-based fluxes are represented in (I) wild type and (II) pykF mutant. The fluxes predicted by FBA without grouping reaction constraints are represented in (III) wild type and (IV) pykF mutant. The fluxes predicted by FBA with grouping reaction constraints are represented in (V) wild type and (VI) pykF mutant. The bars in each embedded graph denote the range between the maximal and minimal values of each reaction computed from FVA. The graph for succinyl-CoA synthetase is not shown because its flux values were outside the range of biologically feasible values in the case of FBA without grouping reaction constraints. In the case of reversible reactions, the fluxes corresponding to the direction represented in the pathway were considered. The 13C-based fluxes were evaluated with 90% confidence limits obtained from statistical analysis ().
Paper: Prediction of metabolic fluxes by incorporating genomic context and flux-converging pattern analyses. Jong Myoung Park, et al. Proc Natl Acad Sci U S A. 2010 Aug 17;107(33):14931-14936. PMC2930451, F2
Pathway figure: Comparison of 13C-based flux values to those calculated from FBA with or without grouping reaction constraints in wild-type E
